Relations of Homo sapiens PHETA2 in Comparative Toxicogenomics Database, through Pathway Commons
Pathway Commons computed the links between genes from records about chemicals. Many just mean that two genes share a chemical or a treatment in the cited papers.

PHETA2 has its expression controlled by TGFB1 [PMID 30165855].
PHETA2 is affected by 17beta-estradiol [PMID 30165855]; CGP 52608 [PMID 28238834]; aristolochic acid A [PMID 33212167]; atrazine [PMID 22378314]; benzo[a]pyrene [PMID 27901495]; benzo[a]pyrene diol epoxide I [PMID 20382639]; bisphenol A [PMID 31715268]; cadmium atom [PMID 35301059]; clothianidin [PMID 31626844]; sodium arsenite [PMID 34032870]; triclosan [PMID 30510588]; valproic acid [PMID 24935251].
PHETA2 is in a complex with RORA.